Ortholog: HCOMODA/2-hydroxy-3-carboxy-muconic semialdehyde decarboxylase
KEGG ortholog K10622
Symbol: cmtD, dhbB
EC: 4.1.1.-

Reactions catalysed
  2-Hydroxymuconate semialdehyde + CO2 <=> 3-Carboxy-2-hydroxymuconate semialdehyde (R02763)
  2-Hydroxy-3-carboxy-6-oxo-7-methylocta-2,4-dienoate <=> 2-Hydroxy-6-oxo-7-methylocta-2,4-dienoate + CO2 (R05377)

Pathways
  Benzoate degradation (map00362)
  Xylene degradation (map00622)
  Metabolic pathways (map01100)
  Microbial metabolism in diverse environments (map01120)
  Degradation of aromatic compounds (map01220)

Modules
  Cumate degradation, p-cumate => 2-oxopent-4-enoate + 2-methylpropanoate (M00539)

Functional classification
  Dioxygenases [br01602.html] > Dioxygenases in aromatic ring cleavage

Cross-references
  GO: 0018791

References
  Eaton RW. p-Cumate catabolic pathway in Pseudomonas putida Fl: cloning and characterization of DNA carrying the cmt operon. J Bacteriol 178:1351-62 (1996) PMID:8631713
  Marin M et al. Degradation of 2,3-dihydroxybenzoate by a novel meta-cleavage pathway. J Bacteriol 194:3851-60 (2012) doi:10.1128/JB.00430-12
